Automatic matches of the figure's words to Homo sapiens gene names (unchecked): PDK1, PTEN, BAD

Caption: The phosphatidylinositol-3-kinase/Akt signaling pathway
Paper: Phosphatase and tensin homologue deleted on chromosome 10. Imran Haruna Abdulkareem, et al. Niger Med J. 2013 Mar-Apr;54(2):79-86. PMC3687869, F2
Pathway figure: Phosphatidylinositol-3-kinase/Akt signaling pathway
